MNXR171643: reaction in the MetaNetX namespace

Reaction: reduced [NADPH--hemoprotein reductase] + parthenolide + O2 = oxidized [NADPH--hemoprotein reductase] + 3beta-hydroxyparthenolide + H2O
Not balanced or not checked.

The same reaction in each source database:
- Rhea 61328: parthenolide + reduced [NADPH--hemoprotein reductase] + O2 = 3beta-hydroxyparthenolide + oxidized [NADPH--hemoprotein reductase] + H2O + H(+)
